1-deoxy-D-xylulose 5-phosphate biosynthesis in Sphingopyxis alaskensis (strain DSM 13593 / LMG 18877 / RB2256) (Sphingomonas alaskensis)

Class: Metabolic intermediate biosynthesis

Sub-pathway: 1-deoxy-D-xylulose 5-phosphate from D-glyceraldehyde 3-phosphate and pyruvate
Step 1 of 1: 1-deoxy-D-xylulose-5-phosphate synthase, gene dxs (Sala_2354), UniProt Q1GQK9, EC 2.2.1.7
  D-glyceraldehyde 3-phosphate + pyruvate + H(+) = 1-deoxy-D-xylulose 5-phosphate + CO2 [RHEA:12605]
  Cofactors: Mg(2+), thiamine diphosphate
  Evidence for the pathway: by sequence model
